PINK1-PRKN Mediated Mitophagy

Organism: Homo sapiens
Source: Reactome R-HSA-5205685; GO: macroautophagy (GO:0016236)

This is the process of selective removal of damaged mitochondria by autophagosomes and subsequent catabolism by lysosomes. In healthy mitochondria, PTEN-induced putative kinase 1 (PINK1) is imported to the inner mitochondrial membrane, presumably through the TOM/TIM complex. The TIM complex associated protease, mitochondrial MPP, cleaves PINK1 mitochondrial targeting sequence (MTS). PINK1 may be cleaved by the inner membrane presenilin-associated rhomboid-like protease (PARL) and ultimately proteolytically degraded. Loss of membrane potential in damaged mitochondria prevents the import of PINK1 which accumulates on the mitochondrial outer membrane (MOM) of the defective mitochondria. Activation of PINK1 at MOM is achieved via dimerization-mediated trans-autophosphorylation of PINK1 at multiple sites including S228 and S402 (Okatsu K et al., 2012, 2013; Aerts L et al., 2015; Rasool S et al., 2018, 2022; Gan ZY et al., 2022). Activated PINK1 phosphorylates S65 of ubiquitin (Ub) on MOM proteins which leads to increased recruitment of the E3 ubiquitin ligase Parkin (PRKN) to damaged mitochondria (Koyano F et al., 2014; Shiba-Fukushima K et al., 2014; Ordureau A et al., 2015). Activated PINK1 also phosphorylates PRKN at S65 in the N-terminal Ub-like domain inducing the E3 ligase activity of PRKN (Kondapalli et al., 2012; Kazlauskaite A et al., 2015; Ordureau A et al., 2015). Activated PRKN promotes the ubiquitination of mitochondrial substrates including mitofusin 1 and 2 (MFN1, 2) and the voltage-dependent anion channel 1 and 3 (VDAC1, 3). The E3 ligase activity of PRKN generates Ub moieties for PINK1-mediated phosphorylation of Ub thus leading to a feedforward loop in the PINK1:PRKN pathway (Ordureau A et al., 2015; Sauve V et al., 2022). Ubiquitin chains on PRKN-ubiquitinated substrates recruit cargo receptors such as SQSTM1 (p62) and OPTN linking the ubiquitinated substrates to the microtubule-associated proteins 1A/1B light chain 3 (LC3, MAP1LC3) (Heo LM et al., 2015; Lazarou M et al., 2015). The recruitment of both MAP1LC3 (LC3) complexes and the autophagy proteins 5 and 12 (Atg5: Atg12) complex to the autophagosome membrane promotes autophagosome formation. The mitochondrion is engulfed after the isolation membrane grows to a sufficient size to engulf the mitochondrion. Once autophagic vesicle formation is complete, vesicle fusion with lysosomes occurs to form autophagolysosomes in which the lysosomal hydrolases (cathepsins and lipases) degrade the intra autophagosomal content. Cathepsin also degrades LC3 on the intra autophagosomal surface of the autophagic vesicle.
Evidence (PubMed): 35491809, 34875213, 24189060, 25474007, 26365381, 22910362, 25527497, 26266977, 21179058, 25969509, 24660806, 34933320, 24784582, 29475881, 22724072

Parent pathway: Mitophagy

Steps in order:

(1) Pink1 is recruited from the cytoplasm to the mitochondria
Reaction: PINK1 [cytosol] → PINK1 [mitochondrial intermembrane space]
Catalysed by: TOMM70:TOMM40 [mitochondrial outer membrane], transmembrane protein transporter activity
PINK1 is constitutively synthesized and imported into all mitochondria. In healthy mitochondria PINK1 is cleaved by voltage-sensitive proteolysis.
Where:
  TOMM70:TOMM40 = complex of TOMM20, TOMM6, 2 TOMM40, TOMM5, 2 TOMM70, TOMM22, TOMM7
Evidence (PubMed): 20126261
Leads to: step 2, step 16

(2) Uncleaved Pink1 accumulates in damaged mitochondria
Reaction: PINK1 [mitochondrial intermembrane space] → PINK1 [mitochondrial outer membrane]
On damaged mitochondria that have lost their membrane potential, however, PINK1 cleavage is inhibited, leading to high PINK1 protein accumulation on the inner leaf of the mitochondrial outer membrane (MOM) of dysfunctional mitochondria. Full-length mitochondrial PINK1 is the active form in the PINK1/Parkin pathway.
Evidence (PubMed): 21115803, 21194381, 20126261
Leads to: step 3

(3) PINK1 is autophosphorylated
Reaction: 2 PINK1 [mitochondrial outer membrane] + 4 ATP [cytosol] → 4 ADP [cytosol] + p-S228,S402-PINK1 dimer [mitochondrial outer membrane]
Catalysed by: PINK1 [mitochondrial outer membrane], protein serine/threonine kinase activity (EC 2.7.11.-)
PTEN-induced putative kinase 1 (PINK1) is rapidly degraded in healthy mitochondria but the full length form of PINK1 accumulates on the mitochondrial outer membrane (MOM) of damaged mitochondria. Activation of PINK1 at MOM is achieved via dimerization-mediated trans-autophosphorylation of PINK1 at multiple sites including S228 and S402 (Okatsu K et al., 2012, 2013; Aerts L et al., 2015; Rasool S et al., 2018, 2022; Gan ZY et al., 2022). Structural insights suggest that autophosphorylation triggers a conformational change in the N-terminal lobe of PINK1, enabling substrate binding (Gan ZY et al., 2022; Rasool S et al., 2022).
Where:
  p-S228,S402-PINK1 dimer = complex of 2 p-S228,S402-PINK1
  p-S228,S402-PINK1: with O-phospho-L-serine at 228, O-phospho-L-serine at 402
Evidence (PubMed): 34875213, 24189060, 34933320, 25527497, 29475881, 22910362
Leads to: step 4, step 15

(4) PINK1 phosphorylates Ub on MOM proteins
Reaction: Ub-MOM proteins [mitochondrial outer membrane] + ATP [cytosol] → ADP [cytosol] + p-S65-Ub:MOM proteins [mitochondrial outer membrane]
Catalysed by: p-S228,S402-PINK1 dimer [mitochondrial outer membrane], protein serine/threonine kinase activity (active unit: p-S228,S402-PINK1) (EC 2.7.11.-)
Upon mitochondrial damage, activated PINK1 accumulates at the mitochondrial outer membrane (MOM), where it phosphorylates the S65 residue in ubiquitin (Ub) moieties conjugated to MOM proteins (Kane LA et al., 2014; Koyano F et al., 2014; Ordureau A et al., 2015, 2018; Zittlau KI et al., 2022). This leads to increased recruitment of E3 ubiquitin protein ligase parkin (PRKN) to damaged mitochondria (Koyano F et al., 2014; ShibaFukushima K et al., 2014; Ordureau A et al., 2015). Activated PINK1 then phosphorylates PRKN at S65 in the N-terminal Ub-like domain inducing the E3 ligase activity of PRKN (Kazlauskaite A et al., 2015; Ordureau A et al., 2015). Activated PRKN, in turn, ubiquitinates MOM proteins generating more Ub moieties for PINK1-mediated phosphorylation of Ub thus leading to a feedforward loop in the PINK1:PRKN pathway (Ordureau A et al., 2014, 2015; Sauve V et al., 2022). The coordinated activities of PINK1 and PRKN ensure effective removal of dysfunctional mitochondrial components through mitophagy and promotes overall mitochondrial quality control.
This Reactome event describes PINK-mediated phosphorylation of Ub on the selected MOM proteins such as MFN1, MFN2, TOMM20, VDACs.
Where:
  Ub-MOM proteins = any of Ub-TOMM20, Ub-MFN2, Ub-MFN1, Ub-VDAC1, Ub-VDAC2, Ub-VDAC3, Ub-MTERF3
  Ub-TOMM20: with ubiquitinylated lysine
  Ub-MFN2: with ubiquitinylated lysine
  Ub-MFN1: with ubiquitinylated lysine
  Ub-VDAC1: with ubiquitinylated lysine
  Ub-VDAC2: with ubiquitinylated lysine
  Ub-VDAC3: with ubiquitinylated lysine
  Ub-MTERF3: with ubiquitinylated lysine
  p-S65-Ub:MOM proteins = any of p-S65-Ub:TOMM20, p-S65-Ub:MFN2, p-S65-Ub:MFN1, p-S65-Ub:VDAC1, p-S65-Ub:VDAC2, p-S65-Ub:VDAC3, p-S65-Ub:MTERFD1 (MTERF3)
  p-S65-Ub:TOMM20: with ubiquitinylated lysine
  p-S65-Ub:MFN2: with ubiquitinylated lysine
  p-S65-Ub:MFN1: with ubiquitinylated lysine
  p-S65-Ub:VDAC1: with ubiquitinylated lysine
  p-S65-Ub:VDAC2: with ubiquitinylated lysine
  p-S65-Ub:VDAC3: with ubiquitinylated lysine
  p-S65-Ub:MTERFD1 (MTERF3): with ubiquitinylated lysine
Evidence (PubMed): 35491809, 24660806, 26116755, 25474007, 34974192, 24784582, 24751536, 25969509, 25284222
Leads to: step 5

(5) PRKN binds p-S-Ub:MOM proteins
Reaction: p-S65-Ub:MOM proteins [mitochondrial outer membrane] + PRKN [cytosol] → PRKN:Ub-MOM proteins [mitochondrial outer membrane]
A loss in mitochondrial membrane potential leads to the PINK1-dependent recruitment of the E3 ubiquitin (Ub) protein ligase Parkin (PRKN) to the mitochondrial outer membrane (MOM) (Matsuda N et al., 2010; Narendra DP et al., 2010; VivesBauza C et al., 2010). This process is facilitated by the PINK1-mediated phosphorylation of preexisting Ub moieties on MOM proteins (Kane LA et al., 2014; Koyano F et al., 2014; ShibaFukushima K et al., 2014; Ordureau A et al., 2015; Kazlauskaite A et al., 2014; Zittlau K et al., 2022). PRKN binds to phosphorylated Ub moieties (Kazlauskaite A et al., 2015; Ordureau A et al., 2015) and this binding initiates a release of the intramolecular inhibitory interaction between the RING1 domain and the ubiquitin-like (UBL) domain of PRKN (Kumar A et al., 2015, 2017). The released UBL of PRKN is phosphorylated at the S65 residue by PINK1 (Kazlauskaite A et al., 2015; Sauvé V et al., 2015). The phosphorylation-induced conformational changes in PRKN enhance its E3 Ub ligase activity (Iguchi M et al., 2013; Kondapalli C et al., 2012; Caulfield TR et al., 2014; Tang MY et al., 2017). Activated PRKN catalyzes the attachment of monoUb and/or polyUb chains to various mitochondrial proteins, marking them either for degradation via the proteasome or promoting selective removal of damaged organelles through autophagy (mitophagy).
Where:
  PRKN:Ub-MOM proteins = complex of p-S65-Ub:MOM proteins, PRKN
Evidence (PubMed): 35491809, 26116755, 25474007, 23754282, 34974192, 20404107, 24751536, 25969509, 26254305, 19966284, 24660806, 25375667, 26254304, 24784582, 28980524, 20126261, 25284222, 28276439
Leads to: step 6, step 15

(6) PRKN ubiquitinates MOM substrates
Reaction: 3 Ub:Ub-UBE2D2,UBE2D3,UBE2N:UBE2V1,UBE2L3 [cytosol] + p-S65-PRKN:Ub-MOM proteins [mitochondrial outer membrane] → 3 UBE2D2,UBE2D3,UBE2N:UBE2V1,UBE2L3 [cytosol] + p-S65-PRKN [cytosol] + PolyUb-MOM substrates of PRKN [mitochondrial outer membrane]
Catalysed by: p-S65-PRKN:Ub-MOM proteins [mitochondrial outer membrane], ubiquitin-protein transferase activity (active unit: p-S65-PRKN) (EC 6.3.2.19)
Once activated, the E3 ligase activity of Parkin (PRKN) catalyzes the assembly of mono ubiquitin (Ub) or polyUb chains on a broad range of substrates including mitofusin 1 (MFN1) (Tnaka A et al., 2010), MFN2 (Rakovic A et al., 2011; McLelland GL et al., 2018; Vranas M et al., 2022), mitochondrial import receptor subunit TOM20 homolog (TOMM20) (Koyano F et al., 2019; Zittlau KI et al., 2022), and voltage dependent anion selective channel proteins (VDAC1) (Geisler S et al., 2010; Ordureau A et al., 2018; Ham SJ et al., 2020), VDAC2, VDAC3 (Sun Y et al., 2012). Other PRKN substrates identified by the various proteomic studies: Sarraf SA et al., 2013; Ordureau A et al., 2014, 2018; Rose CM et al., 2016; Antico O et al., 2021; Zittlau KI et al., 2022. PRKN catalyzes the formation of different types of ubiquitin linkages on its substrates, including K6, K27, K48, and K63 linkages (Harper JW et al., 2018; Antico O et al., 2021; Buneeva O & Medvedev A 2022). Multiple E2 enzymes, including UBE2N, UBE2L3 or UBE2D2/3, are implicated in mediating the ubiquitin ligase activity of PRKN (Fiesel FC et al., 2014; Geisler S et al., 2014).
Conjugated Ub chains on mitochondrial proteins mark them either for degradation via the proteasomal pathway or recruit cargo receptors such as SQSTM1 and OPTN to initiate mitophagy (Heo LM et al. 2015; Lazarou M et al. 2015). Deubiquitinases such as USP15 and USP30 remove Ub moieties from the mitochondrial substrates to counteract PRKN-mediated ubiquitination and suppress mitophagy (Gersch M et al., 2017; Cornelissen T et al., 2014; reviewed by Onishi M et al., 2021).
PRKN is a member of the RINGinBetweenRING family of E3 Ub ligases, which mediate Ub transfer to a substrate from an E2 ubiquitin-conjugating enzyme through the formation of a thioester intermediate on a reactive cysteine (C431 in PRKN) located in the RING2 catalytic domain (Wenzel et al., 2011; reviewed by Wang XS et al., 2023). Structural and biochemical studies reveal that at steady state PRKN is maintained in an autoinhibited conformation (Trempe JF et al., 2013; Kumar A et al., 2015, 2017; Tang MY et al., 2017). PRKN binding to phosphorylated Ub moieties at MOM followed by PINK1-mediated phosphorylation of PRKN at S65 release the inhibitory interdomain interactions thus promoting the E3 ligase activity of PRKN (Iguchi M et al., 2013; Kumar A et al., 2017; Gladkova C et al., 2018; Condos TE et al., 2018). In particular, phosphoUb binding induces conformational changes in PRKN that lead to the release of the ubiquitin-like (UBL) domain allowing PINK1 to phosphorylate PRKN at S65 within the ULB domain (Kumar A et al., 2015, 2017; Kazlauskaite A et al., 2015). This phosphorylation of PRKN, in turn, liberates the RING1 domain from the repressor element of Parkin (REP), enabling recruitment of E2 enzyme. Ub conjugates to the binding site on RING1, and enhances reactivity of the catalytic C431 residue in RING2 (Iguchi M et al., 2013; Caulfield TR et al., 2014; Ordureau A et al., 2015; Sauve V et al., 2015, 2018; Tang MY et al., 2017; Gladkova C et al., 2018). PRKN-mediated ubiquitination of MOM proteins generates more Ub moieties for PINK1-mediated phosphorylation of Ub thus leading to a feedforward loop in the PINK1:PRKN pathway (Ordureau A et al., 2015; Sauve V et al., 2022).
This Reactome event shows PRKN-mediated K63-linked and K48-linked ubiquitination of the selected MOM proteins such as MFN1, MFN2, TOMM20, VDAC13 in the presence of Ub-conjugating E2 enzymes.
Where:
  Ub:Ub-UBE2D2,UBE2D3,UBE2N:UBE2V1,UBE2L3 = complex of Ub-UBE2D2,UBE2D3,UBE2N:UBE2V1,UBE2L3, ubiquitin
  Ub-UBE2D2,UBE2D3,UBE2N:UBE2V1,UBE2L3 = any of Ub-C85-UBE2D2, Ub-C85-UBE2D3, Ub-C86-UBE2L3, Ub-C87-UBE2N:UBE2V1
  Ub-C85-UBE2D2: with S-(glycyl)-L-cysteine (Cys-Gly) at 85
  Ub-C85-UBE2D3: with S-(glycyl)-L-cysteine (Cys-Gly) at 85
  Ub-C86-UBE2L3: with S-(glycyl)-L-cysteine (Cys-Gly) at 86
  Ub-C87-UBE2N:UBE2V1 = complex of UBE2V1, Ub-C87-UBE2N
  Ub-C87-UBE2N: with S-(glycyl)-L-cysteine (Cys-Gly) at 87
  ubiquitin = any of RPS27A(1-76), UBA52(1-76), UBB(1-76), UBB(77-152), UBB(153-228), UBC(1-76), UBC(77-152), UBC(153-228), UBC(229-304), UBC(305-380), UBC(381-456), UBC(457-532), UBC(533-608), UBC(609-684)
  p-S65-PRKN:Ub-MOM proteins = complex of p-S65-PRKN, p-S65-Ub:MOM proteins
  p-S65-PRKN: with O-phospho-L-serine at 65
  UBE2D2,UBE2D3,UBE2N:UBE2V1,UBE2L3 = any of UBE2D2, UBE2D3, UBE2N:UBE2V1, UBE2L3
  UBE2N:UBE2V1 = complex of UBE2V1, UBE2N(1-152)
  PolyUb-MOM substrates of PRKN = any of K63polyUb-MOM proteins, K48polyUb-MOM proteins
  K63polyUb-MOM proteins = any of K63polyUb-MFN1, K63polyUb-MFN2, K63polyUb-MTERFD1 (MTERF3), K63polyUb-VDAC1, K63polyUb-TOMM20, K63polyUb-VDAC2, K63polyUb-VDAC3
  K63polyUb-MFN1: with ubiquitinylated lysine
  K63polyUb-MFN2: with ubiquitinylated lysine
  K63polyUb-MTERFD1 (MTERF3): with ubiquitinylated lysine
  K63polyUb-VDAC1: with ubiquitinylated lysine
  K63polyUb-TOMM20: with ubiquitinylated lysine
  K63polyUb-VDAC2: with ubiquitinylated lysine
  K63polyUb-VDAC3: with ubiquitinylated lysine
  K48polyUb-MOM proteins = any of K48polyUb-MFN1, K48polyUb-MFN2, K48polyUb-MTERFD1 (MTERF3), K48polyUb-VDAC1, K48polyUb-TOMM20, K48polyUb-VDAC2
  K48polyUb-MFN1: with ubiquitinylated lysine
  K48polyUb-MFN2: with ubiquitinylated lysine
  K48polyUb-MTERFD1 (MTERF3): with ubiquitinylated lysine
  K48polyUb-VDAC1: with ubiquitinylated lysine
  K48polyUb-TOMM20: with ubiquitinylated lysine
  K48polyUb-VDAC2: with ubiquitinylated lysine
Evidence (PubMed): 36631489, 33438778, 35409068, 20098416, 31110043, 32047033, 29656925, 25375667, 29676259, 29995846, 35042405, 23060438, 27667366, 21408142, 30446597, 29967542, 23754282, 19432818, 24852371, 24928900, 26254305, 23503661, 23661642, 24906799, 34767452, 21173115, 25284222, 28276439
Leads to: step 7, step 12

(7) OPTN, TBK1 bind ubiquitinated MOM proteins
Reaction: K63polyUb-MOM proteins [mitochondrial outer membrane] + TBK1 [cytosol] + OPTN [cytosol] → TBK1:OPTN:K63-polyUb-mitochondrial proteins [cytosol]
Damaged mitochondria are flagged by ubiquitin (Ub) chains that are conjugated to proteins at the mitochondrial outer membrane (MOM). This process is regulated by the PINK1-mediated phosphorylation of Parkin (PRKN), an E3 ubiquitin protein ligase that, when activated, ubiquitinates a broad range of MOM proteins (Gladkova C et al., 2018; Sauve V et al., 2022). The conjugated Ub chains are recognized by cargo receptors such as sequestosome 1 (p62 or SQSTM1), nuclear dot protein 52 (NDP52) and optineurin (OPTN, also called FIP2 and NRP), which tether damaged mitochondria to components of the autophagy machinery promoting selective autophagy of mitochondria (mitophagy) (Onishi M et al., 2021; Goodall EA et al., 2022; Adriaenssens E et al., 2022).
OPTN is an Ub-binding adaptor protein, which is recruited to damaged mitochondria in a PINK1:PRKN-dependent manner (Wong YC & Holzbaur EL 2014; Heo JM et al., 2015; Lazarou M et al., 2015; reviewed in Qiu Y et al., 2022). Structural and biochemical studies demonstrate that OPTN binds polyUb chains via its C-terminal Ub binding domain (UBD) with a preference for M1- and K63-linked polyUb chains (Gleason CE et al., 2011; Nakazawa S et al., 2016; Li F et al., 2018). A surface plasmon resonance (SPR) and ITC binding assays show that OPTN and M1-linked polyUb form a complex with an equilibrium dissociation constant (Kd) value in the micromolar range (Nakazawa S et al., 2016; Li F et al., 2018).
OPTN interacts with TANK-binding kinase 1 (TBK1) (Morton S et al., 2008; Mankouri J et al., 2010; Gleason CE et al., 2011; Heo JM et al., 2015; Li F et al., 2016; Yamano K et al., 2024). Specifically, the N-terminal coiled coil domain of OPTN interacts with the C-terminal domain of TBK1 in human embryonic kidney 293T (HEK293T) cells (Morton S et al., 2008; Meena NP et al., 2016; Li F et al., 2016) with the micromolar affinity (Li F et al., 2016). Both constitutive (Mankouri J et al., 2010; Gleason CE et al., 2011; Richter B et al., 2016) and stimuli-induced (Pourcelot M et al., 2016; Meena NP et al., 2016) interactions between OPTN and TBK1 are observed in mouse and human cells. TBK1 has been shown to phosphorylate OPTN at S177, S473 or S513 enhancing the polyUb-binding function of OPTN (Richter B et al., 2016; Li F et al., 2018). TBK1-mediated phosphorylation of OPTN at S473 has been shown to broaden the binding specificity of OPTN to other polyUb chains including K48-linked (Li F et al., 2018). OPTN and TBK1 function in selective autophagy are critical for maintaining cellular homeostasis, and dysregulation of OPTN:TBK1-mediated autophagy has been implicated in disease pathogenesis (Wong YC & Holzbaur EL 2014; Harding O et al., 2021).
Interactions between OPTN and other proteins such as autophagy-related protein 9A (ATG9A) (Yamano K et al., 2020), myosin VI (MYO6), microtubule-associated proteins 1A/1B light chain 3B (MAP1LC3B or LC3) are implicated in autophagy.
This Reactome event shows association between TBK1, OPTN, and polyUb moieties of MOM proteins.
Where:
  TBK1:OPTN:K63-polyUb-mitochondrial proteins = complex of K63polyUb-MOM proteins, TBK1, OPTN
Evidence (PubMed): 34099552, 35491809, 35364016, 33438778, 27552911, 27086836, 26365381, 36538890, 21862579, 27035970, 26266977, 27620379, 33783320, 29394115, 18307994, 20174559, 29995846, 27538435, 25294927, 26376340, 38287189, 32556086
Leads to: step 8

(8) TBK1 is phosphorylated within TBK1:OPTN:Ub-mitochondrial proteins
Reaction: TBK1:OPTN:K63-polyUb-mitochondrial proteins [cytosol] + ATP [cytosol] → p-S172-TBK1:OPTN:K63polyUb-mitochondrial proteins [mitochondrial outer membrane] + ADP [cytosol]
Upon mitochondrial damage, TANK-binding kinase 1 (TBK1) is recruited to the damaged mitochondria through a direct interaction with the autophagy receptor optineurin (OPTN) (Heo JM et al., 2015; Richter B et al., 2016). Once at the mitochondria, TBK1 undergoes phosphorylation at S172 within the activation loop (Heo JM et al., 2015; Richter B et al., 2016). The phosphorylation of TBK1 is a crucial step in its activation (Ma X et al., 2012). Mitochondria-bound active TBK1, in turn, phosphorylates OPTN (Richter B et al., 2016) and other autophagy adaptors (Matsumoto G et al., 2015) thereby facilitating selective autophagy of damaged mitochondria. Several loss-of-function mutations in the TBK1 gene may contribute to pathology of neurodegenerative disorders due to impaired autophagy (Li F et al., 2018; Harding O et al., 2021).
Where:
  p-S172-TBK1:OPTN:K63polyUb-mitochondrial proteins = complex of p-S172-TBK1, K63polyUb-MOM proteins, OPTN
  p-S172-TBK1: with O-phospho-L-serine at 172
Evidence (PubMed): 34099552, 22619329, 26365381, 25972374, 27035970, 38287189, 29394115
Leads to: step 9

(9) p-S-TBK1 phosphorylates OPTN
Reaction: p-S172-TBK1:OPTN:K63polyUb-mitochondrial proteins [mitochondrial outer membrane] + ATP [cytosol] → ADP [cytosol] + p-S172-TBK1:p-S177-OPTN:K63polyUb-mitochondrial proteins [mitochondrial outer membrane]
Catalysed by: p-S172-TBK1:OPTN:K63polyUb-mitochondrial proteins [mitochondrial outer membrane], protein serine/threonine kinase activity (active unit: p-S172-TBK1) (EC 2.7.11.-)
Damaged mitochondria are flagged by ubiquitin (Ub) chains conjugated to proteins at the mitochondrial outer membrane (MOM) in a PINK1/PRKN-dependent manner. The conjugated Ub chains are recognized by cargo receptors such as optineurin (OPTN, also called FIP2 or NRP) tethering damaged mitochondria to components of the autophagy machinery promoting selective autophagy of mitochondria (mitophagy) (Onishi M et al., 2021; Goodall EA et al., 2022; Adriaenssens E et al., 2022).
OPTN directly interacts with TANK-binding kinase 1 (TBK1) (Morton S et al., 2008; Mankouri J et al., 2010; Gleason CE et al., 2011; Heo JM et al., 2015; Li F et al., 2016). TBK1 phosphorylates OPTN at S177, S473 or S513 enhancing the polyUb-binding function of OPTN, that primarily binds to M1- and K63-linked polyUb chains (Richter B et al., 2016; Li F et al., 2018). TBK1-mediated phosphorylation of OPTN at S473 has been shown to broaden the binding specificity of OPTN to other polyUb chains including K48-linked (Li F et al., 2018). The roles of OPTN and TBK1 in selective autophagy are critical for maintaining cellular homeostasis, and dysregulation of OPTN:TBK1-mediated autophagy has been implicated in disease pathogenesis (Wong YC & Holzbaur EL 2014; Harding O et al., 2021).
Interactions between OPTN and other proteins such as autophagy-related protein 9A (ATG9A) (Yamano K et al., 2020), myosin VI (MYO6), and microtubule-associated proteins 1A/1B light chain 3B (MAP1LC3B or LC3) are implicated in autophagy.
This Reactome event shows TBK1-mediated phosphorylation of OPTN at MOM.
Where:
  p-S172-TBK1:p-S177-OPTN:K63polyUb-mitochondrial proteins = complex of p-S172-TBK1, K63polyUb-MOM proteins, p-S-OPTN
  p-S-OPTN: with O-phospho-L-serine at 177, O-phospho-L-serine at 473, O-phospho-L-serine at 513
Evidence (PubMed): 34099552, 35364016, 33438778, 26365381, 36538890, 27035970, 21862579, 27620379, 29394115, 18307994, 20174559, 25294927, 32556086
Leads to: step 10, step 11

(10) MAP1LC3B binds p-S-OPTN bound to Ub-mitochondria
Reaction: MAP1LC3B [cytosol] + p-S172-TBK1:p-S177-OPTN:K63polyUb-mitochondrial proteins [mitochondrial outer membrane] → MAP1LC3B:p-S-TBK1:p-S-OPTN:K63polyUb-mitochondrial proteins [mitochondrial outer membrane]
Optineurin (OPTN) is an ubiquitin (Ub)-binding adaptor protein, recruited to damaged mitochondria via the PINK1:PRKN-mediated ubiquitination of the mitochondrial substrates (Wong YC & Holzbaur EL 2014; Heo JM et al., 2015; Lazarou M et al., 2015; reviewed in Qiu Y et al., 2022). OPTN interacts with microtubule-associated proteins 1A/1B light chain 3B (MAP1LC3B or LC3B) via its LC3-interacting region (LIR) (Wild P et al., 2011; Wong YC & Holzbaur ELF 2014; Padman BS et al., 2019; Putyrski M et al., 2020). MAP1LC3B belongs to the LC3 subfamily of autophagy-related 8 (ATG8) proteins, which are recruited to an autophagopore to regulate autophagic membrane elongation. TANK-binding kinase 1 (TBK1)-mediated phosphorylation of OPTN at the Ser177 residue enhances the binding affinity of OPTN to MAP1LC3B (Wild P et al., 2011; Heo JM et al., 2015; Sirohi K et al., 2015; Moor AS & Holzbaur ELF 2016; Putyrski M et al., 2020). The OPTN binding to MAP1LC3B (LC3B) promotes the formation of LC3B-positive autophagosome around the damaged mitochondria (Wong YC Holzbaur ELF 2014; Heo JM et al., 2015). The mechanisms underlying the OPTN:MAP1LC3B-dependent autophagosomal engulfment of mitochondria have not been determined (Nguyan TN et al., 2016; Padman BS et al., 2019; Yamano K et al., 2020). On one hand, the LIR motif of OPTN recruits MAP1LC3B to the damaged mitochondria in a PINK1:PRKN-dependent manner (Wong YC Holzbaur ELF 2014; Heo JM et al., 2015). On the other hand, mitochondria-bound OPTN can recruit other ATG proteins other than MAP1LC3B (LC3) to promote selective autophagy of mitochondria in MAP1LC3B-independent manner (Yamano K et al., 2020). MAP1LC3B, like other ATG8 homologs, undergoes post-initiation lipidation on the expanding autophagophore, that leads to the additional recruitment of OPTN and other autophagy receptors through their LIR motif thus creating a positive feedback loop that accelerate autophagosome biogenesis (Padman BS et al., 2019).
This Reactome event shows interaction between mitochondria-bound OPTN and MAP1LC3B.
Where:
  MAP1LC3B:p-S-TBK1:p-S-OPTN:K63polyUb-mitochondrial proteins = complex of MAP1LC3B, p-S172-TBK1:p-S177-OPTN:K63polyUb-mitochondrial proteins
Evidence (PubMed): 26365381, 25294927, 27247382, 32296703, 21617041, 26266977, 26376340, 30679426, 27864321, 33783320, 32556086

(11) OPTN binds ATG9A
Reaction: p-S172-TBK1:p-S177-OPTN:K63polyUb-mitochondrial proteins [mitochondrial outer membrane] + ATG9A [phagophore assembly site membrane] → ATG9A:p-S172-TBK1:p-S177-OPTN:K63polyUb-mitochondrial proteins [mitochondrial outer membrane]
During PINK1:PRKN-mediated mitophagy, the autophagy receptor optineurin (OPTN) forms a complex with the autophagy-related 9A (ATG9A) protein, a membrane-spanning protein that is recruited to the autophagosomal formation site (Yamamoto H et al., 2012; Yamano K et al., 2020). ATG9A localizes to the cytoplasmic single-membrane vesicles, termed ATG9 vesicles (Yamamoto H et al., 2012). OPTN recruits cytoplasmic ATG9A vesicles to damaged mitochondria (Yamano K et al., 2020), where these vesicles provide membrane contact sites delivering proteins and lipids during autophagosome formation (Yamamoto H et al., 2012; reviewed by Nishimura T & Tooze SA 2020). The leucine zipper domain of OPTN is required for the interaction with ATG9A (Yamano K et al., 2020). Disruptions of OPTN:ATG9A interaction inhibits mitophagy (Yamano K et al., 2020). Interactions between OPTN and other ATG proteins such as microtubule-associated proteins 1A/1B light chain 3B (MAP1LC3B or LC3) are implicated in autophagy.
Where:
  ATG9A:p-S172-TBK1:p-S177-OPTN:K63polyUb-mitochondrial proteins = complex of p-S172-TBK1:p-S177-OPTN:K63polyUb-mitochondrial proteins, ATG9A
Evidence (PubMed): 22826123, 32509328, 32556086

(12) p62 binds ubiquitinated mitochondrial substrates
Reaction: SQSTM1 [cytosol] + K48polyUb-MOM proteins [mitochondrial outer membrane] → K48polyUB Mitophagy Substrates:SQSTM1 [mitochondrial outer membrane]
After the ubiquitination events, p62 is recruited to mitochondria, binding the Parkin-ubiquitinated substrates.
Where:
  K48polyUB Mitophagy Substrates:SQSTM1 = complex of SQSTM1, K48polyUb-MOM proteins
Evidence (PubMed): 20712405
Leads to: step 13

(13) p62 links damaged mitochondria to LC3
Reaction: LC3 [cytosol] + K48polyUB Mitophagy Substrates:SQSTM1 [mitochondrial outer membrane] → LC3:K48polyUB Mitophagy Substrates:SQSTM1 [cytosol]
p62 links to the microtubule-associated protein Autophagy marker Light Chain 3 (LC3). This initiates the recruitment of the autophagy machinery to the damaged mitochondrion, targeting it for autophagic degradation.
Where:
  LC3 = any of MAP1LC3A, MAP1LC3B
  LC3:K48polyUB Mitophagy Substrates:SQSTM1 = complex of LC3, K48polyUB Mitophagy Substrates:SQSTM1
Evidence (PubMed): 20712405
Leads to: step 14

(14) LC3 binds the autophagosome membrane Atg5-Atg12 complex
Reaction: LC3:K48polyUB Mitophagy Substrates:SQSTM1 [cytosol] + ATG5:ATG12 [phagocytic vesicle membrane] → ATG5:ATG12:LC3:K48polyUB Mitophagy Substrates:SQSTM1 [phagocytic vesicle]
The mitochondrion is engulfed after elongation of the isolation membrane. Once the autophagosome is formed, its outer membrane fuses with lysosomes to form the autolysosome. The lysosomal hydrolases (cathepsins and lipases) ultimately degrade the damaged mitochondrion and its associated proteins.
Where:
  ATG5:ATG12 = complex of ATG12, ATG5
  ATG5:ATG12:LC3:K48polyUB Mitophagy Substrates:SQSTM1 = complex of LC3:K48polyUB Mitophagy Substrates:SQSTM1, ATG5:ATG12
Evidence (PubMed): 20712405
Leads on, in another pathway, to: Autophagosome maturation (in Macroautophagy); Enhanced autophagosome formation (in Translation of Replicase and Assembly of the Replication Transcription Complex)

(15) PINK1 phosphorylates PRKN at S65
Reaction: PRKN:Ub-MOM proteins [mitochondrial outer membrane] + ATP [cytosol] → ADP [cytosol] + p-S65-PRKN:Ub-MOM proteins [mitochondrial outer membrane]
Catalysed by: p-S228,S402-PINK1 dimer [mitochondrial outer membrane], protein serine/threonine kinase activity (active unit: p-S228,S402-PINK1) (EC 2.7.11.-)
The E3 ubiquitin protein ligase parkin (PRKN) translocates to the mitochondrial outer membrane (MOM) of damaged mitochondria through a PINK1-dependent mechanism (Matsuda N et al., 2010; Narendra DP et al., 2010; VivesBauza C et al., 2010). PINK1 phosphorylates the ubiquitin-like (UBL) domain of PRKN at the S65 residue (Kondapalli C et al., 2012; Ordureau A et al., 2015; Kazlauskaite A et al., 2015; Gladkova C et al., 2018; Sauvé V et al., 2018). This process is facilitated by the PINK1-mediated phosphorylation of ubiquitin (Ub) moieties on the MOM proteins (Kane LA et al., 2014; Koyano F et al., 2014; ShibaFukushima K et al., 2014; Ordureau A et al., 2015; Kazlauskaite A et al., 2014; Zittlau K et al., 2022). Specifically, PRKN binds to phosphorylated Ub moieties (Kazlauskaite A et al., 2015) and this binding induces allosteric changes that disrupt the inhibitory interdomain interaction between the RING1 domain and the UBL domain of PRKN (Kumar A et al., 2015, 2017). The released UBL of PRKN is phosphorylated at S65 by PINK1 (Kazlauskaite A et al., 2015; Sauvé V et al., 2015) inducing a conformational change in PRKN that enhances its E3 Ub protein ligase activity (Iguchi M et al., 2013; Kondapalli C et al., 2012; Caulfield TR et al., 2014; Kazlauskaite A et al., 2015; Ordureau A et al., 2015; Aguirre JD et al., 2017; Tang MY et al., 2017; Gladkova C et al., 2018; Sauvé V et al., 2018). The conformational change is suppressed in the basal state via autoinhibited conformation (Trempe JF et al., 2013; Kumar A et al., 2015, 2017; Tang MY et al., 2017). Activated PRKN catalyzes the attachment of monoUb and/or polyUb chains to various mitochondrial proteins, marking them either for degradation via the proteasome or promoting selective removal of damaged organelles through autophagy (mitophagy).
In this Reactome event, PINK1 phosphorylates PRKN at S65.
Evidence (PubMed): 28007983, 29967542, 26116755, 25474007, 23754282, 34974192, 20404107, 24751536, 25969509, 26254305, 19966284, 24660806, 25375667, 26254304, 23661642, 29995846, 24784582, 28980524, 20126261, 28276439, 22724072

(16) Pink1 is cleaved on healthy mitochondria
Reaction: PINK1 → PINK1(111-581)
Compartment: mitochondrial intermembrane space
Full-length PINK1 (63 kDa), which is in the inner mitochondrial space, is proteolytically cleaved into a 52-kDa cytosolic fragment (111 - 581) that is released back into the cytoplasm by an unknown mechanism and degraded by the proteasome. Cleavage of PINK1 into an unstable cytosolic form maintains low levels of PINK1 on healthy mitochondria in order to suppress the PINK1/Parkin pathway in the absence of mitochondrial damage. At present, not all of the proteases mediating the cleavage of PINK1 in mammalian cells have been identified.
Evidence (PubMed): 21115803, 21194381, 20126261

Genes (32): ATG12, ATG5, ATG9A, MAP1LC3A, MAP1LC3B, MFN1, MFN2, MTERF3, OPTN, PINK1, PRKN, RPS27A, SQSTM1, TBK1, TOMM20, TOMM22, TOMM40, TOMM5, TOMM6, TOMM7, TOMM70, UBA52, UBB, UBC, UBE2D2, UBE2D3, UBE2L3, UBE2N, UBE2V1, VDAC1, VDAC2, VDAC3